Oxamic Acid
Mus musculus, Comparative Toxicogenomics Database, MeSH D010072

Interactions in context:
- Oxamic Acid inhibits the reaction [Glucose results in increased expression of ACTA2 protein] (PMID 39922521)
- Oxamic Acid inhibits the reaction [Streptozocin results in increased expression of ACTA2 protein] (PMID 39922521)
- Oxamic Acid inhibits the reaction [Streptozocin results in increased expression of ALB protein] (PMID 39922521)
- Oxamic Acid inhibits the reaction [Glucose results in increased expression of CSN3 mRNA] (PMID 39922521)
- Oxamic Acid inhibits the reaction [Streptozocin results in increased expression of FN1 protein] (PMID 39922521)
- Oxamic Acid inhibits the reaction [Glucose results in increased expression of JUN mRNA] (PMID 39922521)
- Oxamic Acid inhibits the reaction [Glucose results in decreased expression of NPHS1 protein] (PMID 39922521)
- Oxamic Acid inhibits the reaction [Streptozocin results in decreased expression of NPHS1 protein] (PMID 39922521)
- Oxamic Acid inhibits the reaction [Streptozocin results in decreased expression of NPHS2 protein] (PMID 39922521)
- [Streptozocin co-treated with Oxamic Acid] results in decreased expression of SLC16A3 protein (PMID 39922521)
- Oxamic Acid inhibits the reaction [Streptozocin results in increased expression of SLC16A7 protein] (PMID 39922521)
- Oxamic Acid inhibits the reaction [Glucose results in increased expression of TBC1D9 mRNA] (PMID 39922521)
- Oxamic Acid inhibits the reaction [Glucose results in decreased expression of TJP1 protein] (PMID 39922521)
- Oxamic Acid inhibits the reaction [Streptozocin results in decreased expression of TJP1 protein] (PMID 39922521)
- Oxamic Acid inhibits the reaction [Glucose results in increased expression of WNT7B mRNA] (PMID 39922521)

Effects on cell and tissue processes:
- Oxamic Acid promotes the reaction [tetrathiomolybdate results in decreased cell population proliferation], in Pancreas, Islets of Langerhans, Cell Line, Tumor (PMID 24218578)
- Oxamic Acid inhibits the reaction [[Streptozocin affects creatinine metabolic process] which results in increased abundance of Creatinine], in Plasma (PMID 39922521)
- Oxamic Acid inhibits the reaction [[Glucose affects histone modification] which results in increased peptidyl-lysine modification], in Podocytes, Cell Line, Transformed (PMID 39922521)
- Oxamic Acid inhibits the reaction [[Streptozocin affects histone modification] which results in increased peptidyl-lysine modification], in Kidney Cortex (PMID 39922521)
- Oxamic Acid inhibits the reaction [[Glucose affects lactate metabolic process] which results in increased abundance of Lactic Acid], in Podocytes, Cell Line, Transformed (PMID 39922521)
- Oxamic Acid inhibits the reaction [[Streptozocin affects lactate metabolic process] which results in increased abundance of Lactic Acid], in Plasma (PMID 39922521)
